MNXR116822: reaction in the MetaNetX namespace

Reaction: (-)-7,7-Dimethyl-2-methylenebicyclo[2.2.1]heptane = (-)-endo-fenchol
Not balanced or not checked.
Compounds:
- (-)-7,7-Dimethyl-2-methylenebicyclo[2.2.1]heptane (MNXM13285; chebi:89044), C10H16, charge 0, SMILES C=C1CC2CCC1C2(C)C
- (-)-endo-fenchol (MNXM1371318; metacycM:CPD-685), C10H18O, charge 0, SMILES CC1(C)[C@H]2CC[C@](C)(C2)[C@@H]1O

The same reaction in each source database:
- MetaCyc RXN-11273: (-)-endo-fenchol => alpha-fenchene
